MNXR174434: sedolisin-B

Reaction: Caseins (MNXM497010) + H2O (WATER) = Peptides (MNXM588971)
Not balanced or not checked.
EC numbers: 3.4.21.101 (xanthomonalisin)

The same reaction in each source database:
- ModelSEED rxn18078 (sedolisin-B; 3.4.21.101-RXN.c; Xanthomonas aspartic proteinase; xanthomonalisin; xanthomonapepsin): H2O + Caseins = Peptides
